Reaction: alpha-maltotetraose = a maltodextrin
Not balanced or not checked.
Compounds:
- alpha-maltotetraose (MNXM1104617; chebi:61988), C24H42O21, charge 0, SMILES OC[C@H]1O[C@H](O[C@H]2[C@H](O)[C@@H](O)[C@@H](O[C@H]3[C@H](O)[C@@H](O)[C@@H](O[C@H]4[C@H](O)[C@@H](O)[C@@H](O)O[C@@H]4CO)O[C@@H]3CO)O[C@@H]2CO)[C@H](O)[C@@H](O)[C@@H]1O
- a maltodextrin (MNXM727738; metacycM:Maltodextrins), C18H31O16*, charge 0, SMILES [*]O[C@H]1[C@H](O)[C@@H](O)[C@@H](O[C@H]2[C@H](O)[C@@H](O)[C@@H](O[C@H]3[C@H](O)[C@@H](O)C(O)O[C@@H]3CO)O[C@@H]2CO)O[C@@H]1CO

The same reaction in each source database:
- MetaCyc: a maltodextrin = maltotetraose
- ModelSEED: Maltodextrins = Maltotetraose

Names: Isoamylase; Debranching enzyme; ISOAMYL-RXN.c

Source identifiers: MetaCyc ISOAMYL-RXN, ModelSEED rxn19938
MetaNetX MNXR115980
